MNXR111411: p-coumarate 3-hydroxylase

Reaction: (E)-4-coumarate = (E)-caffeate
Not balanced or not checked.
Compounds:
- (E)-4-coumarate (MNXM1370019; chebi:12876), C9H7O3, charge -1, SMILES O=C([O-])/C=C/C1=CC=C(O)C=C1
- (E)-caffeate (MNXM1370997; chebi:57770), C9H7O4, charge -1, SMILES O=C([O-])/C=C/C1=CC(O)=C(O)C=C1
EC numbers: 1.14.13.-

The same reaction in each source database:
- KEGG R07826 (p-coumarate 3-hydroxylase): 4-Coumarate <=> Caffeate
- ModelSEED rxn07617 (p-coumarate 3-hydroxylase; R07826): 4-Coumarate = Caffeate
